RN7SL128P (Homo sapiens): relations recorded in Comparative Toxicogenomics Database

RN7SL128P is affected by benzo[a]pyrene [PMID 32234424].